A pathway in Homo sapiens.

Interactions:
- Dopamine is converted to Dopamine
- Dopamine leads to ROS (dashed line)
- ROS leads to [Apoptosis] (dashed line)
- SNCA is converted to vesicle (aggretion of misfolded mutatant; PMID 15896322)
- SNCA is converted to SNCA (O-glycosylation)
- LRRK2 [mitochondria] leads to [MAPK signaling] (dashed line)
- LRRK2 [mitochondria] leads to [WNT signaling] (dashed line)
- L-Tyrosine is converted to L-DOPA (stimulated by TH (itself inhibited by SNCA))
- L-DOPA is converted to Dopamine (stimulated by DDC)
- MIR18A inhibits UBE2G1 (PMID 20371350)
- CYCS [mitochondria] is converted to CYCS (inhibited by PINK1 [mitochondria])
- UCHL1 is converted to vesicle (Aggregation of misfolded mutant)
- hsa-mir-26b (MIR26B) inhibits Parkin (PRKN)
- Parkin (PRKN) is converted to vesicle (Aggregation of misfolded mutant)
- (CASP9, CYCS, APAF1) stimulates (CASP6, CASP2, CASP7, CASP3)
- (CASP6, CASP2, CASP7, CASP3) leads to [Apoptosis] (dashed line)
- (hsa-mir-503 (MIR503), hsa-mir-34C (MIR34C), hsa-mir-26A1 (MIR26A1), hsa-mir-26A2 (MIR26A2), hsa-mir-34B (MIR34B)) inhibits CCNE2 (PMID 19461653, 19524505, 19956200)
- hsa-mir-195 (MIR195) inhibits CCNE1 (PMID 23383003)
- (hsa-mir-26B (MIR26B), hsa-mir-375 (MIR375)) inhibits CASP3 (PMID 20584986, 19088304)
- Ubiquitin pathway components leads to Targets for Ub degradation (stimulated by Parkin (PRKN); dashed line; PMID 15229644)
- Targets for Ub degradation leads to Ubiquitin pathway components (stimulated by UCHL1; dashed line)
- Indirect action leads to Indirect action (dashed line)

Also drawn, without a connecting line: hsa:7317 hsa:7318 (UBA1, UBA7); hsa:1432 hsa:5600 hsa:5603 hsa:6300 (MAPK12, MAPK11, MAPK14, MAPK13); hsa:7332 hsa:9246 (UBE2L3, UBE2L6); DAT (SLC6A3); HTRA2 [mitochondria]; DJ1 (PARK7) [mitochondria]; UBB; GPR37; SYT11; SEPTIN5; SNCAIP; EPRS (EPRS1); ATXN2; hsa-mir-132 (MIR132); hsa-mir-433 (MIR433); hsa-mir-338 (MIR338); hsa-mir-503 (MIR503); hsa-mir-19A (MIR19A); hsa-let-7g (MIRLET7G); hsa-mir-16-2 (MIR16-2); hsa-mir-34B (MIR34B); hsa-mir-19B1 (MIR19B1); hsa-mir-370 (MIR370); hsa-mir-1294 (MIR1294); hsa-mir-34C (MIR34C); hsa-mir-19B2 (MIR19B2); hsa-mir-431 (MIR431); hsa-mir-30E (MIR30E); hsa-mir-26A1 (MIR26A1); hsa-mir-485 (MIR485); hsa-mir-873 (MIR873); hsa-mir-30A (MIR30A); hsa-mir-26A2 (MIR26A2); hsa-mir-127 (MIR127); hsa-mir-136 (MIR136); hsa-mir-26B (MIR26B); hsa-mir-128-1 (MIR128-1); hsa-mir-212 (MIR212); hsa-mir-195 (MIR195); hsa-mir-128-2 (MIR128-2); hsa-mir-10A (MIR10A); MIR18A; hsa-mir-409 (MIR409); hsa-mir-1224 (MIR1224); hsa-mir-375 (MIR375); hsa-mir-4448 (MIR4448)

Genes and proteins (71): EPRS1, DDC, SLC6A3, UCHL1, PRKN, SNCA, TH, LRRK2, PINK1, PARK7, HTRA2, CYCS, GPR37, SEPTIN5, SNCAIP, UBB, UBA1, UBA7, UBE2L3, UBE2L6, UBE2J2, UBE2G1, UBE2G2, UBE2J1, ATXN2, SYT11, CCNE1, CCNE2, MAPK12, MAPK11, MAPK14, MAPK13, CASP6, CASP9, CASP2, CASP7, CASP3, APAF1, MIR132, MIR19A, MIR19B1, MIR19B2, MIR485, MIR127, MIR128-1, MIR128-2, MIR409, MIRLET7G, MIR433, MIR370, MIR873, MIR431, MIR136, MIR212, MIR10A, MIR1224, MIR4448, MIR338, MIR16-2, MIR1294, MIR30E, MIR30A, MIR503, MIR34C, MIR26A1, MIR26A2, MIR34B, MIR195, MIR26B, MIR18A, MIR375

Metabolites: ROS (CHEBI:29191), L-Tyrosine (KEGG Compound C00082), L-DOPA (KEGG Compound C00355), Dopamine (KEGG Compound C03758)

Pathway name: Parkinson's disease pathway
Homo sapiens pathway, WikiPathways WP2371
Classified as: neurodegenerative disease; neurodegenerative pathway; dopaminergic neuron; Lewy body dementia; Parkinson's disease; disease pathway; Parkinson's disease pathway

Most people with Parkinson's disease have idiopathic Parkinson's disease (having no specific known cause). A small proportion of cases, however, can be attributed to known genetic factors. Mutations in specific genes have been conclusively shown to cause PD. These genes code for alpha-synuclein (SNCA), parkin (PRKN), leucine-rich repeat kinase 2 (LRRK2 or dardarin), PTEN-induced putative kinase 1 (PINK1), DJ-1 and ATP13A2.[4][22] In most cases, people with these mutations will develop PD. With the exception of LRRK2, however, they account for only a small minority of cases of PD.[4] The most extensively studied PD-related genes are SNCA and LRRK2. Mutations in genes including SNCA, LRRK2 and glucocerebrosidase (GBA) have been found to be risk factors for sporadic PD. The role of the SNCA gene is important in PD because the alpha-synuclein protein is the main component of Lewy bodies.[22] Missense mutations of the gene (in which a single nucleotide is changed), and duplications and triplications of the locus containing it have been found in different groups with familial PD. Mutations in LRRK2 are the most common known cause of familial and sporadic PD, accounting for approximately 5% of individuals with a family history of the disease and 3% of sporadic cases.


Sources: Wikipedia, Qiagen, and KEGG.

Proteins on this pathway have targeted assays available via the CPTAC Assay Portal.

Linked pathways: Apoptosis; Oxidative phosphorylation; MAPK signaling; WNT signaling
Diagram labels: Dopaminergic neuron; Toxicity; Mitochondrial dysfunction; Aggregation; Dopamine oxidation; Ub proteosome system dysfunction; Parkinson's disease genes: pathogenic mutations; Oxidative stress; Protein; Block of normal function for mutated genes; Cell death; O-glycosylation; miRNA differentially expressed in PD vs PD-Dementia (measured in blood serum); miRNA differentially expressed in PD (measured in cerebrospinal fluid); miRNA differentially expressed in PD (measured in blood serum); Based on Tables 1, 2 and S3 from Burgos et al, PLoS ONE 2014 May.
Literature for components:
- SNCA: PMID 15054086
- PINK1: PMID 15505146
- DJ1 (PARK7): PMID 15503154
- hsa-mir-26b (MIR26B): PMID 19088304
References:
- Hafner M et al. (2010) Transcriptome-wide identification of RNA-binding protein and microRNA target sites by PAR-CLIP. Cell. PMID 20371350
- Moore DJ et al. (2005) Molecular pathophysiology of Parkinson's disease. Annu Rev Neurosci. PMID 16022590
- Forrest AR et al. (2010) Induction of microRNAs, mir-155, mir-222, mir-424 and mir-503, promotes monocytic differentiation through combinatorial regulation. Leukemia. PMID 19956200
- Kahle PJ et al. (2004) How does parkin ligate ubiquitin to Parkinson's disease? EMBO Rep. PMID 15229644
- Kota J et al. (2009) Therapeutic microRNA delivery suppresses tumorigenesis in a murine liver cancer model. Cell. PMID 19524505
- Ren Y et al. (2003) Parkin binds to alpha/beta tubulin and increases their ubiquitination and degradation. J Neurosci. PMID 12716939
- Cookson MR (2005) The biochemistry of Parkinson's disease. Annu Rev Biochem. PMID 15952880
- Abdelmohsen K et al. (2010) miR-375 inhibits differentiation of neurites by lowering HuD levels. Mol Cell Biol. PMID 20584986
- Abou-Sleiman PM et al. (2004) Causes of Parkinson's disease: genetics of DJ-1. Cell Tissue Res. PMID 15503154
- Singleton A (2004) What does PINK1 mean for Parkinson diseases? Neurology. PMID 15505146
- Mizuno Y et al. (2008) Progress in the pathogenesis and genetics of Parkinson's disease. Philos Trans R Soc Lond B Biol Sci. PMID 18426756
- Vila M et al. (2003) Targeting programmed cell death in neurodegenerative diseases. Nat Rev Neurosci. PMID 12728264
- Hui W et al. (2013) MicroRNA-195 inhibits the proliferation of human glioma cells by directly targeting cyclin D1 and cyclin E1. PLoS One. PMID 23383003
- Corti O et al. (2003) The p38 subunit of the aminoacyl-tRNA synthetase complex is a Parkin substrate: linking protein biosynthesis and neurodegeneration. Hum Mol Genet. PMID 12783850
- Abou-Sleiman PM et al. (2006) Expanding insights of mitochondrial dysfunction in Parkinson's disease. Nat Rev Neurosci. PMID 16495942
- Gennarino VA et al. (2009) MicroRNA target prediction by expression analysis of host genes. Genome Res. PMID 19088304
- Burgos K et al. (2014) Profiles of extracellular miRNA in cerebrospinal fluid and serum from patients with Alzheimer's and Parkinson's diseases correlate with disease status and features of pathology. PLoS One. PMID 24797360
- Hermeking H (2010) The miR-34 family in cancer and apoptosis. Cell Death Differ. PMID 19461653
- Sidhu A et al. (2004) Does alpha-synuclein modulate dopaminergic synaptic content and tone at the synapse? FASEB J. PMID 15054086
- Staropoli JF et al. (2003) Parkin is a component of an SCF-like ubiquitin ligase complex and protects postmitotic neurons from kainate excitotoxicity. Neuron. PMID 12628165
- Machida Y et al. (2005) Common anti-apoptotic roles of parkin and alpha-synuclein in human dopaminergic cells. Biochem Biophys Res Commun. PMID 15896322
- Vila M et al. (2008) Mitochondrial alterations in Parkinson's disease: new clues. J Neurochem. PMID 18680555
- Hattori N (2004) [The gene products for familial Parkinson's disease provide us hints to elucidate the mechanisms of nigral degeneration]. Rinsho Shinkeigaku. PMID 15651302
- Thomas B et al. (2007) Parkinson's disease. Hum Mol Genet. PMID 17911161